An enzyme

Reaction
2,3-bisphospho-D-glycerate + H2O = 2-phospho-D-glycerate + phosphate

Reactions in KEGG
2,3-Bisphospho-D-glycerate + H2O <=> 2-Phospho-D-glycerate + Orthophosphate (R09532)

Substrates
2,3-bisphospho-D-glycerate; H2O

Products
2-phospho-D-glycerate; phosphate

Pathways
Glycolysis / Gluconeogenesis (map00010)
Metabolic pathways (map01100)

The enzyme described above: 2,3-bisphosphoglycerate 3-phosphatase
EC 3.1.3.80
Class: Hydrolases > Acting on ester bonds > Phosphoric-monoester hydrolases
Systematic name: 2,3-bisphospho-D-glycerate 3-phosphohydrolase
Also called: MIPP1; 2,3-BPG 3-phosphatase

Comment
This reaction is a shortcut in the Rapoport-Luebering shunt. It bypasses the reactions of EC 5.4.2.11/EC 5.4.2.12 [phosphoglycerate mutases (2,3-diphosphoglycerate-dependent and independent)] and directly forms 2-phospho-D-glycerate by removing the 3-phospho-group of 2,3-diphospho-D-glycerate [1]. The MIPP1 protein also catalyses the reaction of EC 3.1.3.62 (multiple inositol-polyphosphate phosphatase).

Orthologs
multiple inositol-polyphosphate phosphatase / 2,3-bisphosphoglycerate 3-phosphatase (MINPP1, K03103): human MINPP1; Arabidopsis AT1G09870

History
EC 3.1.3.80 created 2010

References
Cho J et al. Dephosphorylation of 2,3-bisphosphoglycerate by MIPP expands the regulatory capacity of the Rapoport-Luebering glycolytic shunt. Proc Natl Acad Sci U S A 105:5998-6003 (2008) PMID:18413611
